Pathway: agmatine biosynthesis
Organism: Saccharolobus islandicus (strain Y.G.57.14 / Yellowstone #1) (Sulfolobus islandicus)

Class: Amine and polyamine biosynthesis

Sub-pathway: agmatine from L-arginine
Step 1 of 1: Arginine decarboxylase proenzyme, gene YG5714_1592, UniProt C3NEW5, EC 4.1.1.19
  L-arginine + H(+) = agmatine + CO2 [RHEA:17641]
  Cofactors: pyruvate
  Function: Specifically catalyzes the decarboxylation of L-arginine to agmatine. Has no S-adenosylmethionine decarboxylase (AdoMetDC) activity.
  Evidence for the pathway: by sequence model
